Reaction: L-Homoserine <-> D-Homoserine (SABIO-RK)

Escherichia coli: amino-acid racemase (EC 5.1.1.10), ygeA (P03813). Source: Identification and characterization of novel broad-spectrum amino acid racemases from Escherichia coli and Bacillus subtilis (PMID 28894939).
  - L-Homoserine => D-Homoserine
  - D-Homoserine => L-Homoserine